Regulon: LexA regulon
Organism: Caulobacter segnis ATCC 21756
Source: RegPrecise 3
Regulator type: Transcription factor
Regulation mode: repressor
Size: 12 genes in 11 operons
Method: comparative genomics reconstruction; positions are relative to the first gene's start codon
Biological process: SOS response
Effector: DNA damage
Regulator family: LexA
Regulator locus tag: Cseg_2189
Regulog: LexA - Caulobacterales

Regulated operons:
Operon lhr-PF00149
  Site: AAACAGAAAGGGAAC at -32 (score -0.9)
  lhr (Cseg_1390): ATP-dependent RNA helicase, DEAD/DEAH family
  PF00149 (Cseg_1389): Conserved hypothetical protein
Operon PF01078
  Site: GTTCGTTTTTCGTTC at -78 (score 5.4)
  PF01078 (Cseg_4018): ComM-related protein
Operon dnaE
  Sites: GAACAAAACCGGAAT at -161 (score 0.1); GAACAAAACAAGAAA at -143 (score -0.2)
  dnaE (Cseg_2214): DNA polymerase III alpha subunit (EC 2.7.7.7)
Operon COG5529
  Site: GTTCCGCTTTCGTTC at -53 (score 4.8)
  COG5529 (Cseg_4159): Conserved hypothetical protein
Operon lexA
  Site: GTTTGCGGTTTGTTC at -36 (score 5.1)
  lexA (Cseg_2189): SOS-response repressor and protease LexA (EC 3.4.21.88)
Operon uvrA
  Site: GTTCGCATCTTGTTC at -93 (score 5.4)
  uvrA (Cseg_1102): Excinuclease ABC subunit A
Operon nth
  Site: GTTCCCATTATGTTC at -32 (score 5.3)
  nth (Cseg_2927): Endonuclease III (EC 4.2.99.18)
Operon recN
  Site: GATCCCGTTTCGTTC at -62 (score 5.2)
  recN (Cseg_1444): DNA repair protein RecN
Operon recA
  Site: GAACATCTTGCGAAC at -122 (score 1.8)
  recA (Cseg_1175): Recombinase A
Operon yoaA
  Site: GTTCCCTTTCTGTTT at -41 (score 4.9)
  yoaA (Cseg_1391): DinG family ATP-dependent helicase YoaA
Operon PF06319
  Site: GAACAAAGCTGGAAC at -28 (score 1)
  PF06319 (Cseg_0204): Conserved hypothetical protein
